ModelSEED model template for human. Each reaction is followed by the functional roles that bring it into a model.

NADPH + O2 + H+ + Naphthalene <=> H2O + NADP + (1R,2S)-Naphthalene epoxide (rxn04807; conditional)
  requires: unspecific monooxygenase (EC 1.14.14.1)
GSH + (1R,2S)-Naphthalene epoxide <=> (1R)-Hydroxy-(2R)-glutathionyl-1,2-dihydronaphthalene (rxn04809; conditional)
NADPH + O2 + H+ + Naphthalene <=> H2O + NADP + (1S,2R)-Naphthalene epoxide (rxn04808; conditional)
  requires: unspecific monooxygenase (EC 1.14.14.1)
GSH + (1S,2R)-Naphthalene epoxide <=> (1R)-Glutathionyl-(2R)-hydroxy-1,2-dihydronaphthalene (rxn04810; conditional)
NADPH + O2 + H+ + 1-Nitronaphthalene <=> H2O + NADP + 1-Nitronaphthalene-7,8-oxide (rxn04828; conditional)
  requires: unspecific monooxygenase (EC 1.14.14.1)
GSH + 1-Nitronaphthalene-7,8-oxide <=> 1-Nitro-7-hydroxy-8-glutathionyl-7,8-dihydronaphthalene (rxn04830; conditional)
NADPH + O2 + H+ + 1-Nitronaphthalene <=> H2O + NADP + 1-Nitronaphthalene-5,6-oxide (rxn04829; conditional)
  requires: unspecific monooxygenase (EC 1.14.14.1)
GSH + 1-Nitronaphthalene-5,6-oxide <=> 1-Nitro-5-hydroxy-6-glutathionyl-5,6-dihydronaphthalene (rxn04832; conditional)
NADPH + O2 + H+ + Bromobenzene <=> H2O + NADP + Bromobenzene-3,4-oxide (rxn04869; conditional)
  requires: unspecific monooxygenase (EC 1.14.14.1)
GSH + Bromobenzene-3,4-oxide <=> 3,4-Dihydro-3-hydroxy-4-S-glutathionyl bromobenzene (rxn04872; conditional)
NADPH + O2 + H+ + Bromobenzene <=> H2O + NADP + Bromobenzene-2,3-oxide (rxn04871; conditional)
  requires: unspecific monooxygenase (EC 1.14.14.1)
GSH + Bromobenzene-2,3-oxide <=> 2,3-Dihydro-2-S-glutathionyl-3-hydroxy bromobenzene (rxn04873; conditional)
Bromobenzene-3,4-oxide <=> 4-Bromophenol (rxn04876; gapfilling)
H2O + Bromobenzene-3,4-oxide <=> Bromobenzene-3,4-dihydrodiol (rxn04874; conditional)
  requires: microsomal epoxide hydrolase (EC 3.3.2.9)
Bromobenzene-2,3-oxide <=> 2-Bromophenol (rxn04877; gapfilling)
H2O + Bromobenzene-2,3-oxide <=> Bromobenzene-2,3-dihydrodiol (rxn04875; conditional)
  requires: microsomal epoxide hydrolase (EC 3.3.2.9)
NADPH + O2 + H+ + 4-Bromophenol <=> H2O + NADP + 4-Bromophenol-2,3-epoxide (rxn04878; conditional)
  requires: unspecific monooxygenase (EC 1.14.14.1)
4-Bromophenol-2,3-epoxide <=> 4-Bromocatechol (rxn04879; gapfilling)
NADPH + O2 + H+ + Benzpyrene <=> H2O + NADP + Benzo[a]pyrene-9,10-oxide (rxn04882; conditional)
  requires: unspecific monooxygenase (EC 1.14.14.1)
NADPH + O2 + H+ + Benzpyrene <=> H2O + NADP + Benzo[a]pyrene-7,8-oxide (rxn04883; conditional)
  requires: unspecific monooxygenase (EC 1.14.14.1)
H2O + Benzo[a]pyrene-7,8-oxide <=> Benzo[a]pyrene-7,8-diol (rxn04885; conditional)
  requires: microsomal epoxide hydrolase (EC 3.3.2.9)
GSH + Benzo[a]pyrene-7,8-diol <=> H2O + 7,8-Dihydro-7-hydroxy-8-S-glutathionyl-benzo[a]pyrene (rxn04887; conditional)
GSH + Benzo[a]pyrene-cis-7,8-dihydrodiol <=> H2O + 7,8-Dihydro-7-hydroxy-8-S-glutathionyl-benzo[a]pyrene (rxn15652; gapfilling)
NADPH + O2 + H+ + Benzpyrene <=> H2O + NADP + Benzo[a]pyrene-4,5-oxide (rxn04884; conditional)
  requires: unspecific monooxygenase (EC 1.14.14.1)
GSH + Benzo[a]pyrene-4,5-oxide <=> 4,5-Dihydro-4-hydroxy-5-S-glutathionyl-benzo[a]pyrene (rxn04886; conditional)
Benzo[a]pyrene-9,10-oxide <=> 9-Hydroxybenzo[a]pyrene (rxn04889; gapfilling)
NADPH + O2 + H+ + 9-Hydroxybenzo[a]pyrene <=> H2O + NADP + 9-Hydroxybenzo[a]pyrene-4,5-oxide (rxn04890; conditional)
  requires: unspecific monooxygenase (EC 1.14.14.1)
NADPH + O2 + H+ + Vinylidene chloride <=> H2O + NADP + 2,2-Dichloroacetaldehyde (rxn04891; conditional)
  requires: unspecific monooxygenase (EC 1.14.14.1)
GSH + 2,2-Dichloroacetaldehyde <=> S-(2,2-Dichloro-1-hydroxy)ethyl glutathione (rxn04894; conditional)
NADPH + O2 + H+ + Vinylidene chloride <=> H2O + NADP + 2,2-Dichlorooxirane (rxn04892; conditional)
  requires: unspecific monooxygenase (EC 1.14.14.1)
GSH + 2,2-Dichlorooxirane <=> H+ + Cl- + 2-(S-Glutathionyl)acetyl chloride (rxn04895; conditional)
GSH + 2-(S-Glutathionyl)acetyl chloride <=> H+ + Cl- + 2-(S-Glutathionyl)acetyl glutathione (rxn07181; conditional)
H2O + 2-(S-Glutathionyl)acetyl glutathione <=> GSH + H+ + 2-S-Glutathionyl acetate (rxn04927; gapfilling)
NADPH + O2 + H+ + Vinylidene chloride <=> H2O + NADP + Chloroacetyl chloride (rxn04893; conditional)
  requires: unspecific monooxygenase (EC 1.14.14.1)
GSH + Chloroacetyl chloride <=> H+ + Cl- + S-(2-Chloroacetyl)glutathione (rxn04896; conditional)
H2O + 2,2-Dichloroacetaldehyde <=> 2,2-Dichloro-1,1-ethanediol (rxn04898; gapfilling)
NADPH + O2 + H+ + TCE <=> H2O + NADP + TCE epoxide (rxn04901; conditional)
  requires: unspecific monooxygenase (EC 1.14.14.1)
TCE epoxide <=> Dichloroacetyl chloride (rxn04905; gapfilling)
NADPH + O2 + H+ + TCE <=> H2O + NADP + Chloral (rxn04902; conditional)
  requires: unspecific monooxygenase (EC 1.14.14.1)
GSH + TCE <=> H+ + Cl- + DCVG (rxn04903; conditional)
H2O + Chloral <=> Chloral hydrate (rxn04904; gapfilling)
NAD + Chloral hydrate <=> NADH + 2 H+ + Trichloroacetate (rxn04907; conditional)
NADH + H+ + Chloral hydrate <=> H2O + NAD + Trichloroethanol (rxn04908; conditional)
  requires: alcohol dehydrogenase (EC 1.1.1.1)
UDPglucuronate + Trichloroethanol <=> UDP + H+ + Urochloralic acid (rxn04909; conditional)
NADPH + O2 + 1,2-Dibromoethane <=> H2O + NADP + HBr + 2-Bromoacetaldehyde (rxn04915; conditional)
  requires: unspecific monooxygenase (EC 1.14.14.1)
GSH + 2-Bromoacetaldehyde <=> H+ + HBr + S-(Formylmethyl)glutathione (rxn04919; conditional)
GSH + 1,2-Dibromoethane <=> H+ + 2 HBr + Glutathione episulfonium ion (rxn04916; conditional)
H2O + Glutathione episulfonium ion <=> H+ + S-(2-Hydroxyethyl)glutathione (rxn04920; gapfilling)
H2O + 1a,11b-Dihydro-4,9-dimethylbenz[a]anthra[3,4-b]oxirene <=> trans-3,4-Dihydro-3,4-dihydroxy-7,12-dimethylbenz[a]anthracene (rxn16254; gapfilling)
NADPH + O2 + H+ + trans-3,4-Dihydro-3,4-dihydroxy-7,12-dimethylbenz[a]anthracene => H2O + NADP + (1aalpha,2beta,3alpha,11calpha)-1a,2,3,11c-Tetrahydro-6,11-dimethylbenzo[6,7]phenanthro[3,4-b]oxirene-2,3-diol (rxn16255; gapfilling)
NADPH + H+ + NNK (carcinogen) <=> NADP + 4-(Methylnitrosamino)-1-(3-pyridyl)-1-butanol (rxn16257; gapfilling)
NADPH + O2 + H+ + 4-(Methylnitrosamino)-1-(3-pyridyl)-1-butanol => H2O + NADP + 1-(Methylnitrosoamino)-4-(3-pyridinyl)-1,4-butanediol (rxn16261; gapfilling)
1-(Methylnitrosoamino)-4-(3-pyridinyl)-1,4-butanediol => N-nitrosomethanamine + 5-(3-Pyridyl)-2-hydroxytetrahydrofuran (rxn16271; gapfilling)
5-(3-Pyridyl)-2-hydroxytetrahydrofuran => gamma-Hydroxy-3-pyridinebutanoate (rxn16276; gapfilling)
NADPH + O2 + H+ + NNK (carcinogen) => H2O + NADP + 4-[(Hydroxymethyl)nitrosoamino]-1-(3-pyridinyl)-1-butanone (rxn16258; gapfilling)
4-[(Hydroxymethyl)nitrosoamino]-1-(3-pyridinyl)-1-butanone => Formaldehyde + 4-(Nitrosoamino)-1-(3-pyridinyl)-1-butanone (rxn16268; gapfilling)
4-(Nitrosoamino)-1-(3-pyridinyl)-1-butanone <=> N2 + 4-Hydroxy-1-(3-pyridinyl)-1-butanone (rxn16272; gapfilling)
4-Hydroxy-1-(3-pyridinyl)-1-butanone => 3-Succinoylpyridine (rxn16275; gapfilling)
NADPH + O2 + H+ + NNK (carcinogen) => H2O + NADP + 4-Hydroxy-4-(methylnitrosoamino)-1-(3-pyridinyl)-1-butanone (rxn16260; gapfilling)
4-Hydroxy-4-(methylnitrosoamino)-1-(3-pyridinyl)-1-butanone => 4-Oxo-1-(3-pyridyl)-1-butanone + N-nitrosomethanamine (rxn16270; gapfilling)
4-Oxo-1-(3-pyridyl)-1-butanone => 3-Succinoylpyridine (rxn16274; gapfilling)
NNK (carcinogen) <=> 4-(Methylnitrosamino)-1-(1-oxido-3-pyridinyl)-1-butanone (rxn16266; gapfilling)
NADPH + O2 + H+ + 7,12-Dimethylbenz[a]anthracene => H2O + NADP + 7-Hydroxymethyl-12-methylbenz[a]anthracene (rxn16278; gapfilling)
3-phosphoadenylylsulfate + 7-Hydroxymethyl-12-methylbenz[a]anthracene => Adenosine 3-5-bisphosphate + H+ + 7-Hydroxymethyl-12-methylbenz[a]anthracene sulfate (rxn16281; gapfilling)
NADPH + O2 + H+ + 7,12-Dimethylbenz[a]anthracene => H2O + NADP + 7,12-Dimethylbenz[a]anthracene 5,6-oxide (rxn16279; gapfilling)
H2O + 7,12-Dimethylbenz[a]anthracene 5,6-oxide <=> trans-5,6-Dihydro-5,6-dihydroxy-7,12-dimethylbenz[a]anthracene (rxn16280; gapfilling)
GSH + (1S,2R)-Naphthalene epoxide <=> (1S)-Hydroxy-(2S)-glutathionyl-1,2-dihydronaphthalene (rxn04811; conditional)
(1R,2S)-Naphthalene epoxide <=> 1-Naphthol (rxn04816; gapfilling)
(1S,2R)-Naphthalene epoxide <=> 1-Naphthol (rxn04817; gapfilling)
(1R,2S)-Naphthalene epoxide <=> 2-Naphthol (rxn04818; gapfilling)
NADPH + O2 + H+ + 2-Naphthol <=> H2O + NADP + 1,2-Naphthalenediol (rxn04827; conditional)
(1S,2R)-Naphthalene epoxide <=> 2-Naphthol (rxn04819; gapfilling)
H2O + (1R,2S)-Naphthalene epoxide <=> 1,2-Dihydronaphthalene-1,2-diol (rxn04820; conditional)
  requires: microsomal epoxide hydrolase (EC 3.3.2.9)
NADP + 1,2-Dihydronaphthalene-1,2-diol <=> NADPH + H+ + 1,2-Naphthalenediol (rxn04822; conditional)
  requires: trans-1,2-dihydrobenzene-1,2-diol dehydrogenase (EC 1.3.1.20)
H2O + (1S,2R)-Naphthalene epoxide <=> 1,2-Dihydronaphthalene-1,2-diol (rxn04821; conditional)
  requires: microsomal epoxide hydrolase (EC 3.3.2.9)
NADPH + O2 + H+ + 1,2-Dihydronaphthalene-1,2-diol <=> H2O + NADP + 1,2-Dihydroxy-3,4-epoxy-1,2,3,4-tetrahydronaphthalene (rxn04823; conditional)
GSH + 1-Nitronaphthalene-7,8-oxide <=> 1-Nitro-7-glutathionyl-8-hydroxy-7,8-dihydronaphthalene (rxn04831; conditional)
GSH + 1-Nitronaphthalene-5,6-oxide <=> 1-Nitro-5-glutathionyl-6-hydroxy-5,6-dihydronaphthalene (rxn04833; conditional)
H2O + 1-Nitronaphthalene-5,6-oxide <=> 1,2-Dihydro-5-nitro-1,2-naphthalenediol (rxn04834; conditional)
  requires: microsomal epoxide hydrolase (EC 3.3.2.9)
NADPH + O2 + H+ + Benzo[a]pyrene-7,8-diol <=> H2O + NADP + Benzo[a]pyrene-7,8-dihydrodiol-9,10-oxide (rxn04888; conditional)
  requires: unspecific monooxygenase (EC 1.14.14.1)
H2O + (1R,2S)-Naphthalene epoxide <=> cis-1,2-Dihydronaphthalene-1,2-diol (rxn15643; gapfilling)
H2O + (1R,2S)-Naphthalene epoxide <=> trans-1,2-Dihydronaphthalene-1,2-diol (rxn15644; gapfilling)
H2O + (1S,2R)-Naphthalene epoxide <=> cis-1,2-Dihydronaphthalene-1,2-diol (rxn15645; gapfilling)
NADP + cis-1,2-Dihydronaphthalene-1,2-diol => NADPH + H+ + 1,2-Naphthalenediol (rxn15647; gapfilling)
H2O + (1S,2R)-Naphthalene epoxide <=> trans-1,2-Dihydronaphthalene-1,2-diol (rxn15646; gapfilling)
NADP + trans-1,2-Dihydronaphthalene-1,2-diol => NADPH + H+ + 1,2-Naphthalenediol (rxn15648; gapfilling)
NADPH + O2 + H+ + cis-1,2-Dihydronaphthalene-1,2-diol => H2O + NADP + 1,2-Dihydroxy-3,4-epoxy-1,2,3,4-tetrahydronaphthalene (rxn15649; gapfilling)
NADPH + O2 + H+ + trans-1,2-Dihydronaphthalene-1,2-diol => H2O + NADP + 1,2-Dihydroxy-3,4-epoxy-1,2,3,4-tetrahydronaphthalene (rxn15650; gapfilling)
H2O + Benzo[a]pyrene-7,8-oxide <=> Benzo[a]pyrene-cis-7,8-dihydrodiol (rxn15651; gapfilling)
NADPH + O2 + H+ + Benzo[a]pyrene-cis-7,8-dihydrodiol => H2O + NADP + Benzo[a]pyrene-7,8-dihydrodiol-9,10-oxide (rxn15653; gapfilling)
NADPH + O2 + H+ + 4-(Methylnitrosamino)-1-(3-pyridyl)-1-butanol => H2O + NADP + alpha-[3-[(Hydroxymethyl)nitrosoamino]propyl]-3-pyridinemethanol (rxn16262; gapfilling)
alpha-[3-[(Hydroxymethyl)nitrosoamino]propyl]-3-pyridinemethanol => Formaldehyde + alpha-[3-(Nitrosoamino)propyl]-3-pyridinemethanol (rxn16269; gapfilling)
alpha-[3-(Nitrosoamino)propyl]-3-pyridinemethanol <=> N2 + 1-(3-Pyridinyl)-1,4-butanediol (rxn16273; gapfilling)
1-(3-Pyridinyl)-1,4-butanediol => gamma-Hydroxy-3-pyridinebutanoate (rxn16277; gapfilling)
UDPglucuronate + 4-(Methylnitrosamino)-1-(3-pyridyl)-1-butanol <=> UDP + H+ + 4-(Methylnitrosamino)-1-(3-pyridyl)-1-butanol glucuronide (rxn16263; gapfilling)
UDPglucuronate + 4-(Methylnitrosamino)-1-(3-pyridyl)-1-butanol <=> UDP + NNAL-N-glucuronide (rxn16264; gapfilling)
4-(Methylnitrosamino)-1-(3-pyridyl)-1-butanol <=> 4-(Methylnitrosamino)-1-(3-pyridyl-N-oxide)-1-butanol (rxn16267; gapfilling)

The pathway above is Metabolism of xenobiotics by cytochrome P450.